Caption: Multi-level regulation of unconventional secretion of IL-1. IL-1α can be constitutively expressed, but accumulates in the nuclear compartment. Secretion requires crossing the topological barriers of the nuclear membrane and the plasma membrane. Proform IL-1α is biologically active on the IL-1 receptor complex, but cleavage by certain proteases such as calpains can increase activity. Pro-IL-1β is often transcriptionally induced upon sensation of lower level threats to the host such as extracellular PAMPs or pro-inflammatory cytokines. Pro-IL-1β is translated and remains in the cytosol, and must cross the topological barrier of the plasma membrane for secretion. Cleavage of pro-IL-1β by proteases such as caspase-1 is required for bioactivity on the IL-1 receptor complex. IL-1Ra is the only IL-1 family member that is conventionally secreted through the biosynthetic pathway. IL-1Ra is transcriptionally induced alongside sensation of inflammatory cues and conventional secretion of this cytokine may buffer the action of pro-inflammatory IL-1α/IL-1β by blocking their interaction with IL-1R1.
Paper: Diverse Control Mechanisms of the Interleukin-1 Cytokine Family. Charles L. Evavold, et al. Front Cell Dev Biol. 2022;10:910983. PMC9272893, F1
Pathway figure: Diverse Control Mechanisms of the Interleukin-1 Cytokine Family
